Type: protein
Organism: Homo sapiens

Curated causal relations that act on it:
- CLCC1 (Chloride channel CLIC-like protein 1) up-regulates the activity of [this protein] by binding.
  Evidence (PMID 31653868; Homo sapiens): The PIGBOS microprotein interacts with the ER protein CLCC1. PIGBOS localizes to the mitochondrial outer membrane where itinteracts with the ER protein CLCC1 at ER–mitochondria contact sites. PIGBOS-CLCC1 interaction is necessary for PIGBOS function

Regulated entity: PIGBOS1
Identifier: A0A0B4J2F0
Protein name: Protein PIGBOS1